Pathway figure: Associations between HIV and Human Pathways Revealed by Protein-Protein Interactions and Correlated Gene Expression Profiles
Paper: Associations between HIV and Human Pathways Revealed by Protein-Protein Interactions and Correlated Gene Expression Profiles. Kuang-Chi Chen, et al. PLoS One. 2012;7(3):e34240. PMC3313983, Figure 5
Candidate Homo sapiens genes, from OCR of the figure and alias matching: TGFA, EGF, EGFR, STAT3, JAK1, STAT1

Caption: The pancreatic cancer pathway was reconstructed from Pancreatic Cancer Pathway (has:05212) in KEGG. Host factors are in red, including AKT1 (PKB/Akt), JAK1 (Jak1), and RELA (NF-κB). HIV protein Tat (in blue) interacted with AKT1 and NF-κB, activated the two proteins, and led to the expression of anti-apoptotic genes. The parallel solid lines represent the cell membrane. The dashed line represents the nuclear membrane.
